Organism: Homo sapiens

Ligands in cell-cell communication lists:
- CADM1 (Cell adhesion molecule 1): listed by Baccin 2019 (via LIANA), Cellinker (via LIANA), ConnectomeDB2025, ICELLNET v2, LIANA consensus, connectomeDB2020; Cell adhesion; plasma membrane ligand; PMID 15811952, 30131958
- ADAM21 (Disintegrin and metalloproteinase domain-containing protein 21): listed by Cellinker (via LIANA)
- DSC3 (Desmocollin-3): listed by Cellinker (via LIANA)
- NTRK3 (NT-3 growth factor receptor): listed by Cellinker (via LIANA)

Receptor: CRTAM
Protein name: Cytotoxic and regulatory T-cell molecule